Organism: Saccharomyces cerevisiae
Category: Metabolite Pathway / Metabolic

## Steps
1. β-D-Galactose => D-Galactose; enzyme: Bifunctional protein GAL10 (GAL10); EC 5.1.3.2,5.1.3.3
2. D-Galactose + Adenosine triphosphate => Adenosine diphosphate + Hydrogen Ion + Galactose 1-phosphate; enzyme: galactokinase (GAL1); EC 2.7.1.6
3. Uridine diphosphate glucose + Galactose 1-phosphate => Glucose 1-phosphate + Uridine diphosphategalactose; enzyme: Galactose-1-phosphate uridylyltransferase (GAL7); EC 2.7.7.12
4. Glucose 1-phosphate => Glucose 6-phosphate; enzyme: phosphoglucomutase (PGM1, PGM2); EC 5.4.2.2
5. Hydrogen Ion + Glucose 1-phosphate + Uridine triphosphate => Uridine diphosphate glucose + UDP; enzyme: uridinephosphoglucose pyrophosphorylase (UGP1); EC 2.7.7.9
6. Uridine diphosphategalactose <=> Uridine diphosphate glucose; enzyme: Bifunctional protein GAL10 (GAL10)

## Linked pathways
Endocytosis

## Proteins
Galactose-1-phosphate uridylyltransferase (GAL7, P08431); Bifunctional protein GAL10 (GAL10, P04397); galactokinase (GAL1, P04385); phosphoglucomutase 2 (PGM2, P37012); phosphoglucomutase 1 (PGM1, P33401); uridinephosphoglucose pyrophosphorylase (UGP1, P32861)

## Metabolites
Adenosine diphosphate; Adenosine triphosphate; D-Galactose; Galactose 1-phosphate; Glucose 1-phosphate; Glucose 6-phosphate; Hydrogen Ion; UDP; Uridine diphosphate glucose; Uridine diphosphategalactose; Uridine triphosphate; β-D-Galactose

## Description
The pathway starts with the isomerization of Beta-D-galactose into Alpha-D-galactose through a galactose mutarotase. Alpha-D-galactose is then phosphorylated through an ATP dependent galactokinase resulting in the release of ADP, a hydrogen ion and alpha-D-galactose 1-phosphate. The latter compound reacts with UDP glucose which is the result of UTP reacting with alpha-D-glucose through a uridinephosphoglucose pyrophosphorylase. The reaction between alpha-D-galactose 1-phosphate and UDP glucose results in the release of glucose 1-phosphate and UDP-alpha-D-galactose. Glucose 1-phosphate can be further isomerized into glucose 6-phosphate, while UDP-alpha-D-galactose can be reverted into UDP glucose through a UDP-epimerase.

## References
PMID 14764091, PMID 8647345, PMID 3062381, PMID 8896275, PMID 9169867, PMID 8119301, PMID 9169872, PMID 24374639, PMID 8196765, PMID 8091229

Pathway: Leloir Pathway (SMP0002319, PW002397)